AMP biosynthesis via salvage pathway in Escherichia coli O8 (strain IAI1)

Class: Purine metabolism

Sub-pathway: AMP from ADP
Step 1 of 1: Adenylate kinase, gene adk (ECIAI1_0477), UniProt B7M3W6, EC 2.7.4.3
  AMP + ATP = 2 ADP [RHEA:12973]
  Location: Cytoplasm
  Evidence for the pathway: by sequence model

Sub-pathway: AMP from adenine
Step 1 of 1: Adenine phosphoribosyltransferase, gene apt (ECIAI1_0472), UniProt B7M3W1, EC 2.4.2.7
  AMP + diphosphate = 5-phospho-alpha-D-ribose 1-diphosphate + adenine [RHEA:16609]
  Location: Cytoplasm
  Evidence for the pathway: by sequence model
